Curated chemical-gene interactions, Comparative Toxicogenomics Database
Organism: Mus musculus

Interactions in context:
- AKR7A5 protein results in decreased susceptibility to the compound (PMID 24590062)

Compound: n-hexanal (MeSH C010463)
